A glycan

Properties:
- Mass: 1973.8
- Composition: (Gal)1 (GlcNAc)5 (Man)3 (Neu5Ac)1

Name of this glycan: (Gal)1 (GlcNAc)5 (Man)3 (Neu5Ac)1
KEGG glycan G04070

Cross-references:
- CCSD
- GlyTouCan: G03004PD
- JCGGDB: JCGG-STR010678
